Pathway figure: Pathway for Type I tumor formation
Paper: Can Stemness and Chemoresistance Be Therapeutically Targeted via Signaling Pathways in Ovarian Cancer?. Lynn Roy, et al. Cancers (Basel). 2018 Aug;10(8):241. PMC6116003, Figure 2
Possible Homo sapiens genes, matched automatically to the figure's text: KRAS, BRAF, ERBB2, PTEN, ARID1A

Caption: Pathway for Type I tumor formation. Type I tumors appear to form in a stepwise manner from benign precursor lesions. Progression from a borderline ovarian tumors to low grade serous carcinoma commonly includes activating mutations in one of the following members of the MAPK pathway: KRAS, BRAF, or ERBB2.
